(6Z,9Z,12Z,15Z)-3-hydroxy-2-[(2Z,5Z,8Z,11Z)-tetradeca-2,5,8,11-tetraen-1-yl]octadeca-6,9,12,15-tetraenoate (cpd32686) in ModelSEED biochemistry

formula C32H47O3, charge -1, mass 479.721; SMILES CC/C=C\C/C=C\C/C=C\C/C=C\CC[C@H](O)[C@@H](C/C=C\C/C=C\C/C=C\C/C=C\CC)C(=O)[O-]; InChIKey VRTOSMGCYQNQPI-FETXGDSMSA-M

MetaCyc CPD-19856

Consumed in:
- NADP + (6Z,9Z,12Z,15Z)-3-hydroxy-2-[(2Z,5Z,8Z,11Z)-tetradeca-2,5,8,11-tetraen-1-yl]octadeca-6,9,12,15-tetraenoate <=> NADPH + H+ + hentriaconta-3,6,9,12,19,22,25,28-octaene-16-one-15-oate (rxn41929)
- ATP + (6Z,9Z,12Z,15Z)-3-hydroxy-2-[(2Z,5Z,8Z,11Z)-tetradeca-2,5,8,11-tetraen-1-yl]octadeca-6,9,12,15-tetraenoate <=> PPi + AMP + 3-[(3Z,6Z,9Z,12Z)-pentadeca-3,6,9,12-tetraen-1-yl]-4-[(2Z,5Z,8Z,11Z)-tetradeca-2,5,8,11-tetraen-1-yl]oxetan-2-one (rxn43124)